Organism: Macrococcus caseolyticus JCSC5402
Source: RegPrecise 3
Regulator type: Transcription factor
Regulation mode: repressor
Size: 3 genes in 2 operons
Method: comparative genomics reconstruction; positions are relative to the first gene's start codon

Regulated operons:
Operon yuiF-SA0805
  Site: TACTTTAGTATGCTAATATA at -47 (score 4.2)
  yuiF (MCCL_0570): Histidine permease
  SA0805 (MCCL_0571): putative esterase
Operon SA0417
  Site: CACTTTACAGCGTTAAAACG at -33 (score 5.4)
  SA0417 (MCCL_0041): putative sodium-dependent transporter

Regulon: HisR regulon
Biological process: Histidine biosynthesis
Effector: Histidine
Regulator family: TrpR
Regulog: HisR - Staphylococcaceae
